Synthesis pathway of an intermediate of Compound C199 adapted from reference
PMC13084866
